pre-sodorifen diphosphate-lyase [sodorifen-forming]
KEGG reaction R12490

Equation
Pre-sodorifen diphosphate <=> Sodorifen + Diphosphate

Compounds
Diphosphate (C00013, H4P2O7)
Sodorifen (C22208, C16H26)
Pre-sodorifen diphosphate (C22209, C16H30O7P2)

Enzymes
sodorifen synthase (EC 4.2.3.205)

Cross-references
RHEA: 60127
